A biosynthetic gene cluster
Organism: Ginkgo biloba IRGN 6FRKPULKRB (NCBI taxon 3311)
Biosynthetic class: terpene, Diterpene (precursor GGPP)
Locus: JANKJI010000011.1, positions 60226432-101414755. Evidence linking the locus to the compound: Heterologous expression [doi:10.1038/s41467-022-32879-9]
Annotation: completeness partial, quality high, entry retired (validation failed).

This BGC comprises a terpene synthase (LPS), a kinase, and a set of five cytochrome P450 genes (AY574248.2, ON759313.1, ON759314.1, ON759315.1, ON759316.1, ON759317.1, ON759318.1, ON759319.1, ON759320.1, ON759321.1, ON759322.1, ON759323.1, ON759324.1, ON759325.1, ON759326.1, ON759327.1, ON759328.1, ON759329.1). According to the publication, this gene cluster is located on chromosome 5 of the improved, high-quality genome assembly of G. biloba, which has not yet been submitted to the NCBI. The NCBI currently has an older draft scaffold-level assembly. The locus specified in this MiBiG entry corresponds to the scaffold housing the TPS and four CYP450s. For access to the high-quality assembly, please visit http://gigadb.org/dataset/100613.

References: doi:10.1038/s41467-022-32879-9, doi:10.1016/0040-4039(88)85122-0, doi:10.1021/ja00210a083

This cluster makes Ginkgolides (MIBiG BGC0003091).

Compounds
- Ginkgolides: C20H24O10, 424.1369 Da; class Diterpenoid; moieties is a diterpenoid trilactone with six five-membered rings. It contains a spiro[4, 4]-nonane carbocyclic ring, a tetrahydrofuran ring, and a very specific tert-butyl group at one of the rings, specifically, Ginkgolide B; SMILES C[C@@H]1C(=O)O[C@@H]2[C@]1([C@@]34C(=O)O[C@H]5[C@]3([C@H]2O)[C@@]6([C@@H](C5)C(C)(C)C)[C@H](C(=O)O[C@H]6O4)O)O; structure evidence: NMR [doi:10.1016/0040-4039(88)85122-0, doi:10.1021/ja00210a083]; database ids pubchem:6324617, chembl:CHEMBL514432